ELP1 (Homo sapiens): relations recorded in Comparative Toxicogenomics Database
Gene-to-gene relations here were derived automatically, often by joining two papers through a shared chemical. They need not mean that one gene acts on the other.

ELP1 has its state changed by CXCL8 [PMID 25435355, 28238931]; HSPA1A [PMID 25435355, 31730894]; OGA.
ELP1 is affected by 2,3,7,8-tetrachlorodibenzodioxine [PMID 17942748, 20106945, 21296121, 21632981, 33387578]; 4-hydroxynon-2-enal [PMID 12419474]; 8-Br-cAMP [PMID 22079614]; FR900359 [PMID 37730182]; Mercury [PMID 16823088]; N(alpha)-methyl-L-tryptophan [PMID 31054353]; Resveratrol [PMID 23557933]; Selenium [PMID 19244175]; aflatoxin B1 [PMID 27153756, 28458013]; all-trans-retinoic acid [PMID 33167477]; amiodarone [PMID 19774075]; avobenzone [PMID 31016361]; azoxystrobin [PMID 33512557]; benzo[a]pyrene [PMID 25435355, 33278487]; bisphenol A [PMID 30903817]; butanal [PMID 26079696]; caffeine [PMID 35688186]; copper(II) sulfate [PMID 19549813]; coumarin [PMID 35688186]; cyclosporin A [PMID 25562108]; deguelin [PMID 33512557]; enzyme inhibitor [PMID 23301498]; formaldehyde [PMID 23649840]; ivermectin [PMID 32959892]; methylmercury chloride [PMID 28001369].
ELP1 is affected by motexafin gadolinium [PMID 16357179]; paracetamol [PMID 21420995]; picoxystrobin [PMID 33512557]; quercetin [PMID 21632981]; ribonucleotide; rotenone [PMID 29955902, 33512557]; sarin [PMID 19522546]; tris(2-butoxyethyl) phosphate [PMID 29024780]; urethane [PMID 28818685]; valproic acid [PMID 29154799]; zinc acetate [PMID 16357179].